MNXR151065: calciol,ferredoxin:oxygen oxidoreductase (1,25-hydroxylating)

Reaction: calciol + 2 a reduced ferredoxin [iron-sulfur] cluster + 2 H(+) + O2 = calcidiol + 2 an oxidized ferredoxin [iron-sulfur] cluster + H2O
Mass and charge balanced.
Compounds:
- calciol (MNXM1364326; chebi:28940), C27H44O, charge 0, SMILES C=C1CC[C@H](O)C/C1=C/C=C1\CCC[C@]2(C)[C@@H]([C@H](C)CCCC(C)C)CC[C@@H]12
- a reduced ferredoxin [iron-sulfur] cluster (MNXM169; metacycM:Reduced-ferredoxins), Fe2S2*8, charge 1, SMILES [*][*][Fe+2]1([*][*])[S-2][Fe+3]([*][*])([*][*])[S-2]1
- H(+) (MNXM1; mnx:PROTON), H, charge 1, SMILES [H+]
- O2 (MNXM735438; chebi:15379), O2, charge 0, SMILES O=O
- calcidiol (MNXM1371240; chebi:17933), C27H44O2, charge 0, SMILES C=C1CC[C@H](O)C/C1=C/C=C1\CCC[C@]2(C)[C@@H]([C@H](C)CCCC(C)(C)O)CC[C@@H]12
- an oxidized ferredoxin [iron-sulfur] cluster (MNXM178; metacycM:Oxidized-ferredoxins), Fe2S2*8, charge 2, SMILES [*][*][Fe+3]1([*][*])[S-2][Fe+3]([*][*])([*][*])[S-2]1
- H2O (WATER; mnx:WATER), H2O, charge 0, SMILES [H]O[H]
EC numbers: 1.14.15.22 (vitamin D 1,25-hydroxylase)

The same reaction in each source database:
- KEGG R11458 (calciol,ferredoxin:oxygen oxidoreductase (1,25-hydroxylating)): Vitamin D3 + Oxygen + 2 Reduced ferredoxin + 2 H+ <=> Calcidiol + 2 Oxidized ferredoxin + H2O
